18'-hydroxy-chi,chi-caroten-18-oate (cpd22959) in ModelSEED biochemistry

formula C40H45O3, charge -1, mass 574.0; SMILES CC(/C=C/C=C(C)/C=C/c1ccc(CO)c(C)c1C)=C\C=C\C=C(C)\C=C\C=C(C)\C=C\c1ccc(C(=O)[O-])c(C)c1C; InChIKey QELCRTHCYSTRJW-GQHZKSQNSA-M

Synonyms: 18'-hydroxy-chi,chi-caroten-18-oic acid

MetaCyc CPD-11461

Formed in:
- H2O + chi,chi-caroten-18-oate <=> 2 H+ + 18'-hydroxy-chi,chi-caroten-18-oate (rxn21006)
- O2 + chi,chi-caroten-18-oate + Donor-H2 <=> H2O + Acceptor + 18'-hydroxy-chi,chi-caroten-18-oate (rxn48404)
Consumed in:
- H2O + 18'-hydroxy-chi,chi-caroten-18-oate => 5 H+ + chi,chi-caroten-18,18'-dioate (rxn21007)
- H2O + 2 Acceptor + 18'-hydroxy-chi,chi-caroten-18-oate <=> H+ + chi,chi-caroten-18,18'-dioate + 2 Donor-H2 (rxn46217)